CAMK4: pathway-derived functional interactions
Reactome functional interaction network. Organism: Homo sapiens.

CAMK4 acts on [catalysis] CREB1.
CAMK4 inhibits (-) [inhibition] GPS2, HDAC3, HDAC4, NCOR1, NCOR2, SRF, TBL1X, TBL1XR1.
CAMK4 is acted on by [activation] PLCG1.
CAMK4 is acted on by [catalysis] CAMKK1, CAMKK2, PPM1E.
CAMK4 is functionally linked, without direction, to [catalysis, inhibition] MECP2.
CAMK4 is functionally linked, without direction, to [same complex, same reaction, shared input] CALM3.
CAMK4 is functionally linked, without direction, to [same complex, shared input] CABIN1, KPNA2, MEF2D, YWHAQ.